Hmx1 (MGI:MGI:107178)
Organism: Mus musculus
Type: Gene Ontology causal activity model

Annotated activities:
- Hmx1 acts causally upstream of or within negative regulation of transcription by RNA polymerase II [GO_REF:0000008]
- Hmx1 has sequence-specific DNA binding [GO_REF:0000008]